# MOB-like protein phocein
KEGG ortholog K27961
Symbol: MOB4

Functional classification
* KEGG Orthology (KO) > Brite Hierarchies > Protein families: metabolism > Protein phosphatases and associated proteins
* Protein phosphatases and associated proteins > Protein serine/threonine phosphatases > Phosphoprotein phosphatases (PPPs) > Protein phosphatase-2 (PP2A) > Other PP2-interacting proteins

Genes in model organisms
* Homo sapiens (human): MOB4
* Mus musculus (house mouse): Mob4
* Drosophila melanogaster (fruit fly): Mob4
* Rattus norvegicus (rat): Mob4
* Danio rerio (zebrafish): mob4

References
* Moreno CS et al. A mammalian homolog of yeast MOB1 is both a member and a putative substrate of striatin family-protein phosphatase 2A complexes. J Biol Chem 276:24253-60 (2001) doi:10.1074/jbc.M102398200
